# ASH2L-DPY30-RBBP5-WDR5 complex

Organism: Homo sapiens
Source: CORUM
Purification: cosedimentation
Reference: PMID 21106533

Histone H3 is the preferred substrate for isolated human WRAD, which, in the absence of MLL1, preferentially monomethylates lysine 4. WDR5, RbBP5, and Ash2L form the minimal complex (WRA complex) required for methylation of histone H3 and that DPY-30 (WRAD complex) functions to enhance complex stability and enzymatic activity.

Subunits (4):
- ASH2L (ASH2 like, histone lysine methyltransferase complex subunit): Set1/Ash2 histone methyltransferase complex subunit ASH2
- DPY30 (dpy-30 histone methyltransferase complex regulatory subunit): Protein dpy-30 homolog
- RBBP5 (RB binding protein 5, histone lysine methyltransferase complex subunit): Retinoblastoma-binding protein 5
- WDR5 (WD repeat domain 5): WD repeat-containing protein 5

Synonyms: WRAD complex
Functions: histone H3K4 monomethyltransferase activity
